Organism: Pseudomonas paraeruginosa PA7
EC: 2.7.4.23

Function
Catalyzes the phosphorylation of ribose 1,5-bisphosphate to 5-phospho-D-ribosyl alpha-1-diphosphate (PRPP).

Enzyme or complex: ribose 1,5-bisphosphokinase (Ribose 1,5-bisphosphate phosphokinase PhnN, phnN, UniProt A6V255)